PAK1: innate immunity interactions
Curated in InnateDB. Organism: Homo sapiens.

CTTN physically interacts with PAK1 (physical interaction). pull down, platelet, PMID 12453877; protein kinase assay, platelet, PMID 12453877
Complex of 3 interactors (physical association). pull down, PMID 16099876
Complex of 3 interactors (physical interaction). anti tag coimmunoprecipitation, umbilical vein endothelial cell line, PMID 12855698
PAK1 interacts with ELF3 (physical association). coimmunoprecipitation, epithelial cell, breast cancer cell line, PMID 17491012
PAK1 interacts with NCF1 (physical association). anti tag coimmunoprecipitation, umbilical vein endothelial cell line, PMID 12855698; unspecified method, PMID 15225553
PAK1 interacts with RAC1 (physical association). pull down, PMID 11950930; two hybrid, PMID 9032259; pull down, neutrophil, PMID 10224076; two hybrid, PMID 20936779; pull down, PMID 12879077; pull down, PMID 9535855; pull down, PMID 12650940; pull down, PMID 22117219; affinity chromatography technology, PMID 15735674; affinity chromatography technology, PMID 15975516; affinity chromatography technology, PMID 15864311; affinity chromatography technology, PMID 15652748; affinity chromatography technology, PMID 12944407
PAK1 physically interacts with CASP1 (physical interaction). anti bait coimmunoprecipitation, monocyte, peripheral blood, PMID 15561713; pull down, monocyte, peripheral blood, PMID 15561713
PAK1 physically interacts with CDC42 (physical interaction). pull down, PMID 7744004; pull down, neutrophil, PMID 10224076; two hybrid, PMID 20936779; pull down, PMID 9535855; pull down, PMID 12650940; pull down, PMID 10360579; pull down, PMID 10684602; pull down, PMID 24276241; affinity chromatography technology, PMID 15864311; affinity chromatography technology, PMID 12944407
PAK1 physically interacts with ELF3 (physical interaction). pull down, epithelial cell, mammary epithelial cell line, PMID 17491012; anti bait coimmunoprecipitation, epithelial cell, breast cancer cell line, PMID 17491012; enzymatic study, PMID 17491012
PAK1 physically interacts with ESR1 (physical interaction). pull down, PMID 12374744; anti bait coimmunoprecipitation, endometrial adenocarcinoma, PMID 16452229; enzymatic study, PMID 12374744
PAK1 physically interacts with H3F3A (physical interaction). pull down, PMID 12151336
PAK1 physically interacts with NCK1 (physical interaction). anti bait coimmunoprecipitation, kidney, PMID 16490784; anti bait coimmunoprecipitation, endothelial cell, umbilical vein, PMID 11278553; pull down, PMID 8824201; affinity chromatography technology, PMID 8824201
PAK1 physically interacts with Nck1 (physical interaction). anti tag coimmunoprecipitation, fibroblast, PMID 9395435
PAK1 physically interacts with PGAM4 (physical interaction). anti tag coimmunoprecipitation, kidney, PMID 12189148
PAK1 physically interacts with PGM1 (physical interaction). pull down, PMID 15378030; two hybrid, PMID 15378030; anti bait coimmunoprecipitation, breast, PMID 15378030
PAK1 physically interacts with SPEN (physical interaction). two hybrid, PMID 15824732; anti bait coimmunoprecipitation, embryonic kidney cell line, PMID 15824732; anti tag coimmunoprecipitation, embryonic kidney cell line, PMID 15824732; pull down, PMID 15824732
PDPK1 physically interacts with PAK1 (physical interaction). anti bait coimmunoprecipitation, cervical cancer cell line, PMID 10995762
PTK2 physically interacts with PAK1 (physical interaction). anti bait coimmunoprecipitation, endothelial cell, umbilical vein, PMID 11278553
Phosphorylation of ELF3 by PAK1 (phosphorylation; PAK1 as enzyme, ELF3 as enzyme target). protein kinase assay, PMID 17491012
Phosphorylation of Bad by PAK1 (phosphorylation; PAK1 as enzyme, Bad as enzyme target). protein kinase assay, PMID 10611223
Phosphorylation of MAP2K1 by PAK1 (phosphorylation; PAK1 as enzyme, MAP2K1 as enzyme target). protein kinase assay, PMID 9351825
Phosphorylation of NCF1 by PAK1 (phosphorylation; PAK1 as enzyme, NCF1 as enzyme target). protein kinase assay, PMID 7618083; protein kinase assay, PMID 16099876
Phosphorylation of MAP3K1 by PAK1 (phosphorylation; PAK1 as enzyme, MAP3K1 as enzyme target). protein kinase assay, embryonic kidney cell line, PMID 12228228
Phosphorylation of ILK by PAK1 (phosphorylation; PAK1 as enzyme, ILK as enzyme target). protein kinase assay, PMID 17420447
Phosphorylation of NF2 by PAK1 (phosphorylation; PAK1 as enzyme, NF2 as enzyme target). protein kinase assay, PMID 11719502
Phosphorylation of ARHGEF7 by PAK1 (phosphorylation; PAK1 as enzyme, ARHGEF7 as enzyme target). protein kinase assay, PMID 17392278; anti tag coimmunoprecipitation, kidney, PMID 17392278
Phosphorylation of MYLK by PAK1 (phosphorylation; PAK1 as enzyme, MYLK as enzyme target). protein kinase assay, cervical cancer cell line, PMID 10092231
Phosphorylation of BAD by PAK1 (phosphorylation; PAK1 as enzyme, BAD as enzyme target). protein kinase assay, PMID 10611223
Phosphorylation of PAK1 by PDPK1 (phosphorylation; PDPK1 as enzyme, PAK1 as enzyme target). protein kinase assay, PMID 10995762
Phosphorylation of PAK1 by Prkaca (phosphorylation; Prkaca as enzyme, PAK1 as enzyme target). protein kinase assay, PMID 10980699
Phosphorylation of PAK1 by AKT1 (phosphorylation; AKT1 as enzyme, PAK1 as enzyme target). protein kinase assay, PMID 14585966
Phosphorylation of PAK1 by PAK1 (phosphorylation; PAK1 as enzyme, PAK1 as enzyme target). protein kinase assay, cervical cancer cell line, PMID 10995762; protein kinase assay, fibroblast, PMID 10980699; protein kinase assay, neutrophil, PMID 7618083
Phosphorylation (phosphorylation; PAK1 as enzyme, PAK1 as enzyme). protein kinase assay, cervical cancer cell line, PMID 10995762; protein kinase assay, fibroblast, PMID 10980699; protein kinase assay, neutrophil, PMID 7618083
Phosphorylation of PAK1 by PRKG1 (phosphorylation; PRKG1 as enzyme, PAK1 as enzyme target). protein kinase assay, PMID 16490784
Phosphorylation of H3F3B by PAK1 (phosphorylation; PAK1 as enzyme, H3F3B as enzyme target). protein kinase assay, PMID 12151336
Phosphorylation of CASP1 by PAK1 (phosphorylation; PAK1 as enzyme, CASP1 as enzyme target). protein kinase assay, monocyte, peripheral blood, PMID 15561713
Phosphorylation of PGAM4 by PAK1 (phosphorylation; PAK1 as enzyme, PGAM4 as enzyme target). protein kinase assay, PMID 12189148
Phosphorylation of SNAI1 by PAK1 (phosphorylation; PAK1 as enzyme, SNAI1 as enzyme target). protein kinase assay, PMID 15833848
Phosphorylation of SPEN by PAK1 (phosphorylation; PAK1 as enzyme, SPEN as enzyme target). protein kinase assay, PMID 15824732
Phosphorylation of STMN1 by PAK1 (phosphorylation; PAK1 as enzyme, STMN1 as enzyme target). protein kinase assay, PMID 14645234
Phosphorylation of ESR1 by PAK1 (phosphorylation; PAK1 as enzyme, ESR1 as enzyme target). protein kinase assay, breast adenocarcinoma cell line, PMID 12374744
Phosphorylation of PGM1 by PAK1 (phosphorylation; PAK1 as enzyme, PGM1 as enzyme target). protein kinase assay, PMID 15378030
RAC2 physically interacts with PAK1 (physical interaction). pull down, neutrophil, PMID 10224076
RAF1 physically interacts with PAK1 (physical interaction). coimmunoprecipitation, kidney cell line, PMID 11733498; anti tag coimmunoprecipitation, kidney cell line, PMID 11733498; gst pull down, PMID 11733498; pull down, PMID 11733498; enzymatic study, PMID 11733498
VASP physically interacts with PAK1 (physical interaction). anti bait coimmunoprecipitation, kidney, PMID 16490784